LPAR3: pathway-derived functional interactions
Reactome functional interaction network. Organism: Homo sapiens.

- LPAR3 acts on [activation, same complex, shared input] GNA11, GNA14, GNA15, GNAQ.
- LPAR3 acts on [activation] AKAP13, CASP3, CXCL8, EGFR, FOS, GAB1, JUN, LYN, NFKB1, NFKBIA, PIK3CB, PIK3R1, PLD2, PTK2, RELA.
- LPAR3 is acted on by [catalysis, shared input] CYSLTR1, CYSLTR2.
- LPAR3 is functionally linked, without direction, to [same complex, shared input] GNAI1, GNAI2, GNAI3, GNAT3, GNB1, GNG2.
- LPAR3 is functionally linked, without direction, to [same complex] WUGSC:H_GS165O14.2.
- LPAR3 is functionally linked, without direction, to [same reaction] PRKCD.
- LPAR3 is inhibited by (-) [inhibition] GPSM1, GPSM3.